A drug

Properties
  Formula: C26H22ClF3N2O6S
  Exact mass: 582.0839
  Mol weight: 582.98

Efficacy
  Antiviral

Targets
  Dengue virus NS3-NS4B

The drug described above: Mosnodenvir (USAN/INN)
KEGG drug D12986

Comment
  Prevention and treatment of dengue infection

Cross-references
  CAS: 2043343-94-6
  PubChem: 504099502
